PLCB4 (Homo sapiens): relations recorded in Comparative Toxicogenomics Database
Gene-to-gene relations here were derived automatically, often by joining two papers through a shared chemical. They need not mean that one gene acts on the other.

PLCB4 has its expression controlled by TGFB1 [PMID 30165855].
PLCB4 has its state changed by AQP7 [PMID 11972053, 32406909]; AQP9 [PMID 11972053, 19341753, 32406909]; AS3MT [PMID 28537708, 32406909]; CTSL [PMID 23968587, 32406909]; GSTO1 [PMID 16930657, 32406909]; PNP [PMID 12928150, 19248796, 32406909]; SLCO1B1 [PMID 16479312, 32406909].
PLCB4 is affected by (+)-catechin [PMID 24763279]; 17beta-estradiol [PMID 30165855]; 2,3,7,8-tetrachlorodibenzodioxine [PMID 22574217, 24680724]; Aflatoxin B2 alpha [PMID 30157460]; FR900359 [PMID 37730182]; N(alpha)-methyl-L-tryptophan [PMID 31054353]; Selenium [PMID 19244175]; Vitamin E [PMID 19244175]; aflatoxin B1 [PMID 30157460]; aflatoxin M1 [PMID 30928695]; aristolochic acid A [PMID 33212167]; arsenite(3-) [PMID 32406909]; asbestos [PMID 22398240]; benzo[a]pyrene [PMID 22228805, 22316170, 27901495, 30157460]; benzo[a]pyrene diol epoxide I [PMID 19150397]; butanal [PMID 26079696]; calcitriol [PMID 26485663]; cisplatin [PMID 22023808, 27392435]; diallyl trisulfide [PMID 34995734]; doxorubicin [PMID 29803840]; fingolimod hydrochloride [PMID 25980589]; malathion [PMID 37047231]; methylmercury chloride [PMID 28001369]; nickel atom [PMID 24768652, 25583101]; paracetamol [PMID 26690555].
PLCB4 is affected by potassium dichromate [PMID 23718831]; sodium arsenite [PMID 22714537]; sphingosine 1-phosphate [PMID 25980589]; sunitinib [PMID 31533062]; thimerosal [PMID 27188386]; trichostatin A [PMID 24935251, 28542535]; valproic acid [PMID 23179753, 24935251, 25979313, 29154799]; vorinostat [PMID 27188386].
PLCB4 is in a complex with G3BP1.